Automatic matches of the figure's words to Homo sapiens gene names (unchecked): TP53, HSP90B1, HSP90AB1, WEE1, CHEK1, TRAP1, CDC25C, POLD1, CDC25A, CDC25B

Caption: IR can promote a G2 arrest in cells with and without wild-type p53 at least in part by increasing Wee1 and Chk1 activity. Passage from G2 phase into mitosis requires the activity of Cyclin B/Cdc2 complexes. Cdc2 is inactivated through phosphorylation at Tyr15 by Wee1 kinase. The phosphatase cdc25 activates Cdc2 by dephosphorylating Tyr15. Chk1 phosphorylates and thereby inhibits cdc25. IR activates Chk1 and Wee1 to promote p53-independent G2 arrest. IR also activates the p53 signaling pathway in cells expressing wild-type p53, leading to increased levels of p21. P21 can also inhibit Cdc2/Cyclin B complexes preventing entry into mitosis. GA binds and inhibits HSP90 leading to degradation of Wee1 and Chk1 which decreases inhibitory phosphorylation on Cdc2 allowing cells to enter mitosis. However, in p53 wild-type cells p21 maintains G2 arrest by retaining Cyclin B1/Cdc2 complexes in an inactive state.
Paper: Geldanamycin promotes premature mitotic entry and micronucleation in irradiated p53/p21 deficient colon carcinoma cells. Diarmuid M. Moran, et al. Oncogene. ;27(42):5567-5577. PMC2811229, Figure 7
Pathway figure: Geldanamycin promotes premature mitotic entry and micronucleation in irradiated p53/p21 deficient colon carcinoma cells
